Organism: Bos taurus
Type: enzyme
General function: Involved in calcium ion binding

## Associated metabolites
Calcium

Protein: RAGE-binding protein (UniProt B6VAP8, BMDBP02726)